EC 3.4.21.68: t-Plasminogen activator (BRENDA) (part 3 of 8)
Reaction: Specific cleavage of Arg-/-Val bond in plasminogen to form plasmin
IC50 in Homo sapiens: 0.125 mM for 6-carbamimidoyl-N-phenyl-2-naphthamide (pH 7.4-8.3, 37°C) [Venkatraj 2012]; 0.0000223 mM for Chi-tPA 2 (pH 7.4-8.5, 37°C, recombinant chimeric enzyme) [Nabiabad 2018]; 0.0000289 mM for Chi-tPA 1 (pH 7.4-8.5, 37°C, recombinant chimeric enzyme) [Nabiabad 2018]; 0.000197 mM for Chi-tPA 3 (pH 7.4-8.5, 37°C, recombinant chimeric enzyme) [Nabiabad 2018]; 0.0002 mM for Chi-tPA 4 (pH 7.4-8.5, 37°C, recombinant chimeric enzyme) [Nabiabad 2018]; 0.00021 mM for Chi-tPA 5 (pH 7.4-8.5, 37°C, recombinant chimeric enzyme) [Nabiabad 2018]
KM in Homo sapiens: 0.00002 mM for Glu-plasminogen (with fibrinogen activation) [Gerard 1989]; 0.00016 mM for Lys-plasminogen (with fibrinogen activation) [Gerard 1989]; 0.019 mM for Lys-plasminogen (without fibrin) [Gerard 1989]; 0.065 mM for Glu-plasminogen (without fibrin) [Gerard 1989]; 0.000018 mM for plasminogen (activated with fibrin) [Madison 1995]; 0.0076 mM for plasminogen (without fibrin) [Madison 1995]; 3.6 mM for Lys-Lys-Ser-Pro-Gly-Arg-Val-Val-Gly-Gly-Ser-Val-Ala-His [Madison 1995]; 5.9 mM for Lys-Lys-Cys-Pro-Gly-Arg-Val-Val-Gly-Gly-Cys-Val-Ala-His [Madison 1995]; 0.000017 mM for Peptide S-2288 [Itagaki 1991]; 0.00022 mM for D-FPRANSNH-i-C3H7 (pH 7.4, 25°C, ratio tc/sc) [Butenas 1997]; 0.0003 mM for D-VPRANSNH-C4H9 (pH 7.4, 25°C, ratio tc/sc) [Butenas 1997]; 0.0003 mM for D-LPRANSNH-C3H7 (pH 7.4, 25°C, ratio tc/sc) [Butenas 1997]; 0.00037 mM for D-FPRANSN-C2H5-C2H5 (pH 7.4, 25°C, ratio tc/sc) [Butenas 1997]; 0.00038 mM for D-FPRANSN-(CH2)6 (pH 7.4, 25°C, ratio tc/sc) [Butenas 1997]; 0.0004 mM for Boc-(p-F)-FPRANSNH-C2H5 (pH 7.4, 25°C, ratio tc/sc) [Butenas 1997]; 0.0004 mM for (p-F)-FPRANSNH-C2H5 (pH 7.4, 25°C, ratio tc/sc) [Butenas 1997]; 0.0004 mM for Boc-D-LGRANSNH-C6H11 (pH 7.4, 25°C, ratio tc/sc) [Butenas 1997]; 0.0004 mM for D-FPRANSNH-C6H5CH2 (pH 7.4, 25°C, ratio tc/sc) [Butenas 1997]; 0.0004 mM for D-FPRANSNH-n-C4H9 (pH 7.4, 25°C, ratio tc/sc) [Butenas 1997]; 0.0004 mM for Boc-(p-F)-FPRANSNH-C2H5 (pH 7.4, 25°C, sc-tPA) [Butenas 1997]; 0.00046 mM for D-FPR-ANSNH-CH2COOCH3 (pH 7.4, 25°C, ratio tc/sc) [Butenas 1997]; 0.0005 mM for Boc-D-VPR-ANSNHC4H9 (pH 7.4, 25°C, ratio tc/sc) [Butenas 1997]; 0.00059 mM for D-FPRANSNH-c-C6H11 (pH 7.4, 25°C, ratio tc/sc) [Butenas 1997]; 0.0006 mM for Boc-D-LSRANSNH-C3H7 (pH 7.4, 25°C, ratio tc/sc) [Butenas 1997]; 0.0006 mM for Boc-D-LPRANSNH-C3H7 (pH 7.4, 25°C, ratio tc/sc) [Butenas 1997]; 0.0007 mM for Boc-D-VGRANSNH-C4H9 (pH 7.4, 25°C, ratio tc/sc) [Butenas 1997]; 0.00078 mM for D-FPR-ANSNH-C2H4OCH3 (pH 7.4, 25°C, ratio tc/sc) [Butenas 1997]; 0.0008 mM for Boc-D-FLRANSNHC3H7 (pH 7.4, 25°C, ratio tc/sc) [Butenas 1997]; 0.001 mM for D-LGRANSNH-C6H11 (pH 7.4, 25°C, ratio tc/sc) [Butenas 1997]; 0.0011 mM for D-FVRANSNH-C2H5 (pH 7.4, 25°C, ratio tc/sc) [Butenas 1997]; 0.0011 mM for D-FPRANSNH-t-C4H9 (pH 7.4, 25°C, ratio tc/sc) [Butenas 1997]; 0.0012 mM for D-LSRANSNH-C3H7 (pH 7.4, 25°C, ratio tc/sc) [Butenas 1997]; 0.0015 mM for D-VGRANSNH-C4H9 (pH 7.4, 25°C, ratio tc/sc) [Butenas 1997]; 0.0026 mM for Boc-D-FPRANSNH-C6H11 (pH 7.4, 25°C, tc-tPA) [Butenas 1997]
KM in Homo sapiens: 0.0027 mM for Boc-D-FVRANSNH-C2H5 (pH 7.4, 25°C, ratio tc/sc) [Butenas 1997]; 0.0057 mM for D-FPRANSNH-C6H11 (pH 7.4, 25°C, sc-tPA) [Butenas 1997]; 0.0066 mM for Boc-(p-F)-FPRANSNH-C2H5 (pH 7.4, 25°C, tc-tPA) [Butenas 1997]; 0.0073 mM for D-FVRANSNH-C2H5 (pH 7.4, 25°C, sc-tPA) [Butenas 1997]; 0.0074 mM for D-FLRANSNH-C3H7 (pH 7.4, 25°C) [Butenas 1997]; 0.0078 mM for D-FVRANSNH-C2H5 (pH 7.4, 25°C, tc-tPA) [Butenas 1997]; 0.0081 mM for D-VPRANSNH-C4H9 (pH 7.4, 25°C, tc-tPA) [Butenas 1997]; 0.0085 mM for Boc-D-LGRANSNH-C6H11 (pH 7.4, 25°C, tc-tPA) [Butenas 1997]; 0.0088 mM for Boc-D-LPRANSNH-C3H7 (pH 7.4, 25°C, tc-tPA) [Butenas 1997]; 0.01 mM for D-FLRANSNH-C3H7 (pH 7.4, 25°C, tc-tPA) [Butenas 1997]; 0.011 mM for (p-F)-FPRANSNH-C2H5 (pH 7.4, 25°C, tc-tPA) [Butenas 1997]; 0.011 mM for D-LGRANSNH-C6H11 (pH 7.4, 25°C, tc-tPA and sc-tPA) [Butenas 1997]; 0.012 mM for Boc-D-FVRANSNH-C2H5 (pH 7.4, 25°C, sc-tPA) [Butenas 1997]; 0.012 mM for D-LPRANSNH-C3H7 (pH 7.4, 25°C, tc-tPA) [Butenas 1997]; 0.013 mM for D-FPRANSNH-C6H11 (pH 7.4, 25°C, ratio tc/sc) [Butenas 1997]; 0.013 mM for Boc-D-LSRANSNH-C3H7 (pH 7.4, 25°C, tc-tPA) [Butenas 1997]; 0.013 mM for Boc-D-FLRANSNH-C3H7 (pH 7.4, 25°C, tc-tPA) [Butenas 1997]; 0.014 mM for D-LSRANSNH-C3H7 (pH 7.4, 25°C, sc-tPA) [Butenas 1997]; 0.014 mM for Boc-D-VGRANSNH-C4H9 (pH 7.4, 25°C, tc-tPA) [Butenas 1997]; 0.015 mM for Boc-D-LGRANSNH-C6H11 (pH 7.4, 25°C) [Butenas 1997]; 0.015 mM for Boc-D-LPRANSNH-C3H7 (pH 7.4, 25°C, sc-tPA) [Butenas 1997]; 0.015 mM for Boc-D-VPRANSNH-C4H9 (pH 7.4, 25°C, tc-tPA) [Butenas 1997]; 0.016 mM for D-FVRANSNH-C2H5 (pH 7.4, 25°C) [Butenas 1997]; 0.016 mM for Boc-(p-F)-FPRANSNH-C2H5 (pH 7.4, 25°C, sc-tPA) [Butenas 1997]; 0.017 mM for Boc-D-FLRANSNH-C3H7 (pH 7.4, 25°C, sc-tPA) [Butenas 1997]; 0.017 mM for D-LSRANSNH-C3H7 (pH 7.4, 25°C, tc-tPA) [Butenas 1997]; 0.019 mM for Boc-D-VGRANSNH-C4H9 (pH 7.4, 25°C, sc-tPA) [Butenas 1997]; 0.02 mM for Boc-D-LSRANSNH-C3H7 (pH 7.4, 25°C, sc-tPA) [Butenas 1997]; 0.022 mM for Boc-D-VGRANSNH-C4H9 (pH 7.4, 25°C, sc-tPA) [Butenas 1997]; 0.023 mM for Boc-D-LGRANSNH-C6H11 (pH 7.4, 25°C, sc-tPA) [Butenas 1997]; 0.025 mM for D-VPRANSNH-C4H9 (pH 7.4, 25°C, sc-tPA) [Butenas 1997]; 0.025 mM for D-FPRANSNH-C6H5CH2 (pH 7.4, 25°C, tc-tPA) [Butenas 1997]; 0.026 mM for Boc-D-VPRANSNH-C4H9 (pH 7.4, 25°C) [Butenas 1997]; 0.026 mM for (p-F)-FPRANSNH-C2H5 (pH 7.4, 25°C, sc-tPA) [Butenas 1997]; 0.029 mM for Boc-D-VPRANSNH-C4H9 (pH 7.4, 25°C, sc-tPA) [Butenas 1997]; 0.029 mM for D-FPRANSNH-CH2COOCH3 (pH 7.4, 25°C, tc-tPA) [Butenas 1997]
KM in Homo sapiens: 0.03 mM for Boc-D-FLRANSNH-C3H7 (pH 7.4, 25°C) [Butenas 1997]; 0.032 mM for Boc-D-FVRANSNH-C2H5 (pH 7.4, 25°C, tc-tPA) [Butenas 1997]; 0.033 mM for D-VGRANSNH-C4H9 (pH 7.4, 25°C, tc-tPA) [Butenas 1997]; 0.036 mM for L-FPRANSNH-C2H5 (pH 7.4, 25°C) [Butenas 1997]; 0.04 mM for D-LPRANSNH-C3H7 (pH 7.4, 25°C, sc-tPA) [Butenas 1997]; 0.041 mM for D-LGRANSNH-C6H11 (pH 7.4, 25°C) [Butenas 1997]; 0.047 mM for Boc-D-FPRANSNH-C6H11 (pH 7.4, 25°C) [Butenas 1997]; 0.048 mM for D-FPRANSNH-n-C4H9 (pH 7.4, 25°C, tc-tPA) [Butenas 1997]; 0.058 mM for D-VGRANSNH-C4H9 (pH 7.4, 25°C) [Butenas 1997]; 0.063 mM for D-FPRANSNH-CH2COOCH3 (pH 7.4, 25°C, sc-tPA) [Butenas 1997]; 0.063 mM for D-FPRANSNH-C6H5CH2 (pH 7.4, 25°C, tc-tPA) [Butenas 1997]; 0.065 mM for plasminogen (pH 7.4, 37°C) [Butenas 1997]; 0.066 mM for Boc-D-LPRANSNH-C3H7 (pH 7.4, 25°C) [Butenas 1997]; 0.069 mM for D-LSRANSNH-C3H7 (pH 7.4, 25°C) [Butenas 1997]; 0.071 mM for Boc-(p-F)-FPRANSNH-C2H5 (pH 7.4, 25°C) [Butenas 1997]; 0.074 mM for D-FPRANSNH-i-C3H7 (pH 7.4, 25°C, tc-tPA) [Butenas 1997]; 0.077 mM for D-FPRANSNH-C6H11 (pH 7.4, 25°C, tc-tPA) [Butenas 1997]; 0.079 mM for D-FPRANSNH-t-C4H9 (pH 7.4, 25°C, sc-tPA) [Butenas 1997]; 0.084 mM for D-FPRANSNH-t-C4H9 (pH 7.4, 25°C, tc-tPA) [Butenas 1997]; 0.088 mM for D-FPRANSNH-c-C6H11 (pH 7.4, 25°C, tc-tPA) [Butenas 1997]; 0.091 mM for Boc-D-FVRANSNH-C2H5 (pH 7.4, 25°C) [Butenas 1997]; 0.095 mM for D-FPRANSNH-n-C6H13 (pH 7.4, 25°C, tc-tPA) [Butenas 1997]; 0.096 mM for D-FPRANSNH-n-C6H13 (pH 7.4, 25°C, ratio tc/sc) [Butenas 1997]; 0.096 mM for D-FPRANSN-(CH2)6 (pH 7.4, 25°C, tc-tPA) [Butenas 1997]; 0.098 mM for D-LPRANSNH-C3H7 (pH 7.4, 25°C) [Butenas 1997]; 0.099 mM for D-FPR-ANSNH-n-C6H13 (pH 7.4, 25°C, sc-tPA) [Butenas 1997]; 0.1 mM for Boc-L-VGRANSNHC4H9 (pH 7.4, 25°C) [Butenas 1997]; 0.11 mM for D-VPRANSNH-C4H9 (pH 7.4, 25°C) [Butenas 1997]; 0.12 mM for D-FPRANSNH-n-C4H9 (pH 7.4, 25°C, sc-tPA) [Butenas 1997]; 0.12 mM for D-FPRANSN-C2H5-C2H5 (pH 7.4, 25°C, tc-tPA) [Butenas 1997]; 0.14 mM for Boc-D-VGRANSNH-C4H9 (pH 7.4, 25°C) [Butenas 1997]; 0.14 mM for D-FPRANSNH-C2H4OCH3 (pH 7.4, 25°C, tc-tPA) [Butenas 1997]; 0.15 mM for D-FPRANSNH-c-C6H11 (pH 7.4, 25°C, sc-tPA) [Butenas 1997]; 0.18 mM for D-FPRANSNH-C2H4OCH3 (pH 7.4, 25°C, tc-tPA) [Butenas 1997]; 0.25 mM for D-FPRANSN-(CH2)6 (pH 7.4, 25°C, sc-tPA) [Butenas 1997]; 0.32 mM for D-FPRANSN-C2H5-C2H5 (pH 7.4, 25°C, sc-tPA) [Butenas 1997]; 0.33 mM for D-FPRANSNH-i-C3H7 (pH 7.4, 25°C, tc-tPA) [Butenas 1997]
KM in Homo sapiens: 0.36 mM for Boc-D-LSRANSNH-C3H7 (pH 7.4, 25°C) [Butenas 1997]; 0.39 mM for (p-F)-FPRANSNH-C2H5 (pH 7.4, 25°C) [Butenas 1997]; 0.46 mM for L-VGRANSNH-C4H9 (pH 7.4, 25°C) [Butenas 1997]; 0.97 mM for L-FPRANSNH-C2H5 (pH 7.4, 25°C) [Butenas 1997]; 0.0001 mM for plasminogen (pH 7.4, 37°C) [Johnsen 1998]; 0.00001 mM for Lys-plasminogen (pH 7.2, 37°C, mutant R275E and P422A/R275E, single-chain form, presence of soluble fibrin) [Ke 1997]; 0.000011 mM for Lys-plasminogen (pH 7.2, 37°C, wild-type, two-chain form, presence of soluble fibrin) [Ke 1997]; 0.000013 mM for Lys-plasminogen (pH 7.2, 37°C, mutant P422A, two-chain form, presence of soluble fibrin) [Ke 1997]; 0.000014 mM for Lys-plasminogen (pH 7.2, 37°C, two-chain form of mutant F423A, single-chain form of mutant L420A/R275E, presence of soluble fibrin) [Ke 1997]; 0.000015 mM for Lys-plasminogen (pH 7.2, 37°C, mutant F423E/R275E, single-chain form, presence of soluble fibrin) [Ke 1997]; 0.000016 mM for Lys-plasminogen (pH 7.2, 37°C, mutant S421G, two-chain form, presence of soluble fibrin) [Ke 1997]; 0.000018 mM for Lys-plasminogen (pH 7.2, 37°C, two-chain form of mutant S421E, single-chain form of mutant L420E/R275E, presence of soluble fibrin) [Ke 1997]; 0.000019 mM for Lys-plasminogen (pH 7.2, 37°C, mutant L420A, two-chain form, presence of soluble fibrin) [Ke 1997]; 0.000021 mM for Lys-plasminogen (pH 7.2, 37°C, mutant L420E, two-chain form, presence of soluble fibrin) [Ke 1997]; 0.000022 mM for Lys-plasminogen (pH 7.2, 37°C, mutant F423A/R275E, single-chain form, presence of soluble fibrin) [Ke 1997]; 0.000023 mM for Lys-plasminogen (pH 7.2, 37°C, two-chain form of mutant F423E, single-chain form of mutant S421E/R275E, presence of soluble fibrin) [Ke 1997]; 0.000026 mM for Lys-plasminogen (pH 7.2, 37°C, two-chain form of mutant P422G, single-chain form of mutant S421G/R275E, presence of soluble fibrin) [Ke 1997]; 0.000027 mM for Lys-plasminogen (pH 7.2, 37°C, mutant P422G/R275E, single-chain form, presence of soluble fibrin) [Ke 1997]; 0.000028 mM for Lys-plasminogen (pH 7.2, 37°C, mutant P422E/R275E, single-chain form, presence of soluble fibrin) [Ke 1997]; 0.000029 mM for Lys-plasminogen (pH 7.2, 37°C, mutant P422E, two-chain form, presence of soluble fibrin) [Ke 1997]; 0.0006 mM for Lys-plasminogen (pH 7.2, 37°C, mutant P422G, two-chain form, absence of soluble fibrin) [Ke 1997]; 0.0007 mM for Lys-plasminogen (pH 7.2, 37°C, mutant L420E and P422E, two-chain form, absence of soluble fibrin) [Ke 1997]
KM in Homo sapiens: 0.001 mM for Lys-plasminogen (pH 7.2, 37°C, mutant L420A, two-chain form, absence of soluble fibrin) [Ke 1997]; 0.003 mM for Lys-plasminogen (pH 7.2, 37°C, mutant S421E, two-chain form, absence of soluble fibrin) [Ke 1997]; 0.004 mM for Lys-plasminogen (pH 7.2, 37°C, two-chain form of mutant S421G, F423A and P422A, single chain form of mutant S421G/R275E and P422G/R275E, absence of soluble fibrin) [Ke 1997]; 0.005 mM for Lys-plasminogen (pH 7.2, 37°C, mutant L420E/R275E, single-chain form, absence of soluble fibrin) [Ke 1997]; 0.005 mM for Lys-plasminogen (pH 7.2, 37°C, two-chain form of wild-type and mutant F423E, single-chain form of mutant P422E/R275E, absence of soluble fibrin) [Ke 1997]; 0.007 mM for Lys-plasminogen (pH 7.2, 37°C, mutant S421E/R275E, single-chain form, absence of soluble fibrin) [Ke 1997]; 0.008 mM for Lys-plasminogen (pH 7.2, 37°C, mutant F423E/R275E, single-chain form, absence of soluble fibrin) [Ke 1997]; 0.009 mM for Lys-plasminogen (pH 7.2, 37°C, mutant L420A/R275E, single-chain form, absence of soluble fibrin) [Ke 1997]; 0.01 mM for Lys-plasminogen (pH 7.2, 37°C, mutant F423A/R275E, single-chain form, absence of soluble fibrin) [Ke 1997]; 0.013 mM for Lys-plasminogen (pH 7.2, 37°C, mutant P422A/R275E, single-chain form, absence of soluble fibrin) [Ke 1997]; 0.017 mM for Lys-plasminogen (pH 7.2, 37°C, mutant R275E, single-chain form, absence of soluble fibrin) [Ke 1997]; 0.4 mM for spectrozyme tPA (pH 7.2, 37°C, wild-type t-PA, mutant L420A, L420E, S421G, S421E, P422A, P422E, two-chain form) [Ke 1997]; 0.5 mM for spectrozyme tPA (pH 7.2, 37°C, mutant F423A, F422E, two-chain form) [Ke 1997]; 0.6 mM for spectrozyme tPA (pH 7.2, 37°C, P422G, two-chain form) [Ke 1997]; 0.9 mM for spectrozyme tPA (pH 7.2, 37°C, mutant L420E/R275E, F423E/R275E, single chain form) [Ke 1997]; 1 mM for spectrozyme tPA (pH 7.2, 37°C, mutant R275E, F423A/R275E, single-chain form) [Ke 1997]; 1.1 mM for spectrozyme tPA (pH 7.2, 37°C, mutant P422E/R275E, single chain form) [Ke 1997]; 1.2 mM for spectrozyme tPA (pH 7.2, 37°C, mutant P422A/R275E, single chain form) [Ke 1997]; 1.3 mM for spectrozyme tPA (pH 7.2, 37°C, mutant L420A/R275E, single chain form) [Ke 1997]; 1.7 mM for spectrozyme tPA (pH 7.2, 37°C, mutant P422G/R275E, single chain form) [Ke 1997]; 2.3 mM for spectrozyme tPA (pH 7.2, 37°C, mutant S421E/R275E, single chain form) [Ke 1997]; 4.6 mM for spectrozyme tPA (pH 7.2, 37°C, mutant L420A/R275E, single chain form) [Ke 1997]; 0.1 mM for methylsulfonyl-D-Phe-Gly-Arg-p-nitroanilide (pH 8.0, 25°C) [Renatus 1997]
KM in Homo sapiens: 0.3 mM for benzyloxycarbonyl-D-Phe-Gly-Arg-p-nitroanilide (pH 8.0, 25°C) [Renatus 1997]; 0.34 mM for methyloxycarbonyl-D-cyclohexylalanyl-Gly-Arg-p-nitroanilide (pH 8.0, 25°C) [Renatus 1997]; 0.39 mM for methyloxycarbonyl-D-hexahydrotyrosyl-Gly-Arg-p-nitroanilide (pH 8.0, 25°C) [Renatus 1997]; 0.42 mM for methyloxycarbonyl-D-cyclohexylglycyl-Gly-Arg-p-nitroanilide (pH 8.0, 25°C) [Renatus 1997]; 0.52 mM for benzyloxycarbonyl-D-Arg-Gly-Arg-4-nitroanilide (pH 8.0, 25°C) [Renatus 1997]; 0.62 mM for methyloxycarbonyl-D-Leu-Gly-Arg-p-nitroanilide (pH 8.0, 25°C) [Renatus 1997]; 0.7 mM for D-Phe-Gly-Arg-p-nitroanilide (pH 8.0, 25°C) [Renatus 1997]; 0.72 mM for benzyloxycarbonyl-Asp-Gly-Arg-p-nitroanilide (pH 8.0, 25°C) [Renatus 1997]; 0.8 mM for methyloxycarbonyl-D-Val-Gly-Arg-p-nitroanilide (pH 8.0, 25°C) [Renatus 1997]; 0.83 mM for D-hexahydrotyrosyl-Gly-Arg-p-nitroanilide (pH 8.0, 25°C) [Renatus 1997]; 0.86 mM for Asp-Gly-Arg-p-nitroanilide (pH 8.0, 25°C) [Renatus 1997]; 0.9 mM for benzyloxycarbonyl-Glu-(O-tert-butyl)Gly-Arg-p-nitroanilide (pH 8.0, 25°C) [Renatus 1997]; 0.99 mM for methyloxycarbonyl-D-Nle-Gly-Arg-p-nitroanilide (pH 8.0, 25°C) [Renatus 1997]; 1.2 mM for benzyloxycarbonyl-D-Glu(O-tetr-butyl)-Gly-Arg-p-nitroanilide (pH 8.0, 25°C) [Renatus 1997]; 1.36 mM for benzyloxycarbonyl-Val-Gly-Arg-p-nitroanilide (pH 8.0, 25°C) [Renatus 1997]; 1.53 mM for D-cyclohexylglycyl-Gly-Arg-p-nitroanilide (pH 8.0, 25°C) [Renatus 1997]; 1.7 mM for D-Asp(O-tert-butyl)-Gly-Arg-4-nitroanilide (pH 8.0, 25°C) [Renatus 1997]; 1.8 mM for benzyloxycarbonyl-D-Asp(O-tert-butyl)-Gly-Arg-p-nitroanilide (pH 8.0, 25°C) [Renatus 1997]; 2 mM for Phe-Gly-Arg-p-nitroanilide (pH 8.0, 25°C) [Renatus 1997]; 2.1 mM for D-Lys-Gly-Arg-p-nitroanilide (pH 8.0, 25°C) [Renatus 1997]; 2.2 mM for benzyloxycarbonyl-Glu-Gly-Arg-4-nitroanilide (pH 8.0, 25°C) [Renatus 1997]; 2.3 mM for benzyloxycarbonyl-Asp(O-tert-butyl)-Gly-Arg-p-nitroanilide (pH 8.0, 25°C) [Renatus 1997]; 2.6 mM for benzyloxycarbonyl-D-Glu-Gly-Arg-p-nitroanilide (pH 8.0, 25°C) [Renatus 1997]; 2.9 mM for D-Glu-Gly-Arg-p-nitroanilide (pH 8.0, 25°C) [Renatus 1997]; 3.15 mM for pGlu-Gly-Arg-4-nitroanilide (pH 8.0, 25°C) [Renatus 1997]; 3.2 mM for Glu-Gly-Arg-p-nitroanilide (pH 8.0, 25°C) [Renatus 1997]; 3.5 mM for tert-butoxycarbonyl-Gly-Gly-Arg-p-nitroanilide (pH 8.0, 25°C) [Renatus 1997]; 5.32 mM for cyclohexylglycyl-Gly-Arg-p-nitroanilide (pH 8.0, 25°C) [Renatus 1997]; 0.0089 mM for [SNase]-PQRGRSAG (pH 7.4, 37°C) [Coombs 1998]
KM in Homo sapiens: 0.0093 mM for [SNase]-PGPFGRSAGG (pH 7.4, 37°C) [Coombs 1998]; 0.0099 mM for [SNase]-PGPFGRSAG (pH 7.4, 37°C) [Coombs 1998]; 0.0099 mM for [SNase]-PPFGRSAG (pH 7.4, 37°C) [Coombs 1998]; 0.017 mM for [SNase]-PGSGRSAG (pH 7.4, 37°C) [Coombs 1998]; 0.018 mM for [SNase]-PHYGRSGG (pH 7.4, 37°C) [Coombs 1998]; 0.079 mM for [SNase]-PFGRSAG (pH 7.4, 37°C) [Coombs 1998]; 0.14 mM for [SNase]-PFGRSA (pH 7.4, 37°C) [Coombs 1998]; 0.000086 mM for D-Ile-Pro-Arg-p-nitroanilide (value for sctPA, in the presence of stimulater Fibrin P (treated with plasmin-Sepharose)) [Thelwell 2007]; 0.000087 mM for D-Ile-Pro-Arg-p-nitroanilide (value for sctPA, in the presence of stimulater Fibrin normal) [Thelwell 2007]; 0.000109 mM for D-Ile-Pro-Arg-p-nitroanilide (value for tctPA, in the presence of stimulater Fibrin N) [Thelwell 2007]; 0.000119 mM for D-Ile-Pro-Arg-p-nitroanilide (value for tctPA, in the presence of stimulater Fibrin P (treated with plasmin-Sepharose)) [Thelwell 2007]; 0.000341 mM for D-Ile-Pro-Arg-p-nitroanilide (value for sctPA, in the presence of stimulater Fibrin C (with cleaved C-terminal lysines)) [Thelwell 2007]; 0.000362 mM for D-Ile-Pro-Arg-p-nitroanilide (value for tctPA, in the presence of stimulater Fibrin C (with cleaved C-terminal lysines)) [Thelwell 2007]; 0.694 mM for D-Ile-Pro-Arg-p-nitroanilide (value for sctPA) [Thelwell 2007]; 0.694 mM for D-Ile-Pro-Arg-p-nitroanilide (value for tctPA) [Thelwell 2007]; 0.0000464 mM for plasminogen (in the presence of beta2-glycoprotein I) [Bu 2009]; 0.0003148 mM for plasminogen (in the presence of beta2-glycoprotein I domain V) [Bu 2009]; 0.0004538 mM for plasminogen (in the presence of bovine serum albumin) [Bu 2009]
kcat in Homo sapiens: 0.0012 s-1 for Lys-Lys-Ser-Pro-Gly-Arg-Val-Val-Gly-Gly-Ser-Val-Ala-His [Madison 1995]; 0.009 s-1 for Lys-Lys-Cys-Pro-Gly-Arg-Val-Val-Gly-Gly-Cys-Val-Ala-His [Madison 1995]; 0.2 s-1 for plasminogen (without fibrin and activated with fibrin) [Madison 1995]; 0.0084 s-1 for D-LGRANSNH-C6H11 (pH 7.4, 25°C, sc-tPA) [Butenas 1997]; 0.01 s-1 for Boc-D-FLRANSNH-C3H7 (pH 7.4, 25°C, sc-tPA) [Butenas 1997]; 0.011 s-1 for D-FVRANSNH-C2H5 (pH 7.4, 25°C, sc-tPA) [Butenas 1997]; 0.012 s-1 for Boc-D-LGRANSNH-C6H11 (pH 7.4, 25°C, sc-tPA) [Butenas 1997]; 0.016 s-1 for D-FPR-ANSNH-C6H11 (pH 7.4, 25°C, sc-tPA) [Butenas 1997]; 0.017 s-1 for Boc-D-FPRANSNH-C6H11 (pH 7.4, 25°C, tc-tPA) [Butenas 1997]; 0.018 s-1 for D-FLRANSNH-C3H7 (pH 7.4, 25°C, tc-tPA) [Butenas 1997]; 0.019 s-1 for D-LSRANSNH-C3H7 (pH 7.4, 25°C, sc-tPA) [Butenas 1997]; 0.019 s-1 for Boc-D-FVRANSNH-C2H5 (pH 7.4, 25°C, tc-tPA) [Butenas 1997]; 0.021 s-1 for Boc-D-FLRANSNH-C3H7 (pH 7.4, 25°C) [Butenas 1997]; 0.021 s-1 for D-VGRANSNH-C4H9 (pH 7.4, 25°C, sc-tPA) [Butenas 1997]; 0.022 s-1 for Boc-D-LSRANSNH-C3H7 (pH 7.4, 25°C, sc-tPA) [Butenas 1997]; 0.025 s-1 for D-FVR-ANSNH-C2H5 (pH 7.4, 25°C, tc-tPA) [Butenas 1997]; 0.034 s-1 for D-LGR-ANSNH-C6H11 (pH 7.4, 25°C, tc-tPA) [Butenas 1997]; 0.036 s-1 for Boc-D-VGRANSNH-C4H9 (pH 7.4, 25°C, tc-tPA) [Butenas 1997]; 0.038 s-1 for Boc-D-LPRANSNH-C3H7 (pH 7.4, 25°C, sc-tPA) [Butenas 1997]; 0.04 s-1 for L-FPRANSNH-C2H5 (pH 7.4, 25°C) [Butenas 1997]; 0.04 s-1 for Boc-D-LGRANSNH-C6H11 (pH 7.4, 25°C, tc-tPA) [Butenas 1997]; 0.044 s-1 for Boc-D-FVRANSNH-C2H5 (pH 7.4, 25°C) [Butenas 1997]; 0.047 s-1 for Boc-D-FLRANSNH-C3H7 (pH 7.4, 25°C, tc-tPA) [Butenas 1997]; 0.057 s-1 for D-LGRANSNH-C6H11 (pH 7.4, 25°C) [Butenas 1997]; 0.059 s-1 for D-VPRANSNH-C4H9 (pH 7.4, 25°C, sc-tPA) [Butenas 1997]; 0.061 s-1 for D-LPRANSNH-C3H7 (pH 7.4, 25°C, sc-tPA) [Butenas 1997]; 0.065 s-1 for Boc-D-VPRANSNH-C4H9 (pH 7.4, 25°C, sc-tPA) [Butenas 1997]; 0.08 s-1 for L-VGRANSNH-C4H9 (pH 7.4, 25°C) [Butenas 1997]; 0.082 s-1 for Boc-D-VGRANSNH-C4H9 (pH 7.4, 25°C) [Butenas 1997]; 0.083 s-1 for D-FPRANSNH-CH2COOCH3 (pH 7.4, 25°C, sc-tPA) [Butenas 1997]; 0.084 s-1 for Boc-L-VGRANSNHC4H9 (pH 7.4, 25°C) [Butenas 1997]; 0.09 s-1 for D-FPRANSN-C2H5-C2H5 (pH 7.4, 25°C, sc-tPA) [Butenas 1997]; 0.097 s-1 for Boc-D-LGRANSNH-C6H11 (pH 7.4, 25°C) [Butenas 1997]; 0.097 s-1 for Boc-D-LSRANSNH-C3H7 (pH 7.4, 25°C, tc-tPA) [Butenas 1997]; 0.099 s-1 for (p-F)-FPRANSNH-C2H5 (pH 7.4, 25°C, tc-tPA) [Butenas 1997]
kcat in Homo sapiens: 0.1 s-1 for Boc-D-FLRANSNH-C3H7 (pH 7.4, 25°C) [Butenas 1997]; 0.1 s-1 for D-LSRANSNH-C3H7 (pH 7.4, 25°C, tc-tPA) [Butenas 1997]; 0.11 s-1 for Boc-(p-F)-FPRANSNH-C2H5 (pH 7.4, 25°C, sc-tPA) [Butenas 1997]; 0.13 s-1 for D-FPRANSN-(CH2)6 (pH 7.4, 25°C, sc-tPA) [Butenas 1997]; 0.14 s-1 for D-FPRANSN-C2H5-C2H5 (pH 7.4, 25°C, sc-tPA) [Butenas 1997]; 0.15 s-1 for Boc-D-FPRANSNH-C6H11 (pH 7.4, 25°C) [Butenas 1997]; 0.15 s-1 for D-FPRANSN-H-c-C6H11 (pH 7.4, 25°C, sc-tPA) [Butenas 1997]; 0.15 s-1 for Boc-D-FVRANSNH-C2H5 (pH 7.4, 25°C, tc-tPA) [Butenas 1997]; 0.15 s-1 for D-FPRANSNH-CH2COOCH3 (pH 7.4, 25°C, tc-tPA) [Butenas 1997]; 0.16 s-1 for D-VPRANSNH-C4H9 (pH 7.4, 25°C, tc-tPA) [Butenas 1997]; 0.17 s-1 for D-LPRANSNH-C3H7 (pH 7.4, 25°C, tc-tPA) [Butenas 1997]; 0.18 s-1 for Boc-D-VGRANSNH-C4H9 (pH 7.4, 25°C, tc-tPA) [Butenas 1997]; 0.19 s-1 for D-VGRANSNH-C4H9 (pH 7.4, 25°C, tc-tPA) [Butenas 1997]; 0.2 s-1 for Boc-D-LPRANSNH-C3H7 (pH 7.4, 25°C, tc-tPA) [Butenas 1997]; 0.2 s-1 for D-FPRANSN-H-i-C3H7 (pH 7.4, 25°C, tc-tPA) [Butenas 1997]; 0.22 s-1 for D-FPRANSN-(CH2)6 (pH 7.4, 25°C, tc-tPA) [Butenas 1997]; 0.25 s-1 for Boc-D-VPRANSNH-C4H9 (pH 7.4, 25°C) [Butenas 1997]; 0.25 s-1 for D-FPRANSN-H-t-C4H9 (pH 7.4, 25°C, sc-tPA) [Butenas 1997]; 0.25 s-1 for Boc-D-VPRANSNH-C4H9 (pH 7.4, 25°C, tc-tPA) [Butenas 1997]; 0.27 s-1 for D-FPRANSNH-C2H4OCH3 (pH 7.4, 25°C, sc-tPA) [Butenas 1997]; 0.29 s-1 for D-FPRANSNH-i-C3H7 (pH 7.4, 25°C, sc-tPA) [Butenas 1997]; 0.31 s-1 for D-LPRANSNH-C3H7 (pH 7.4, 25°C) [Butenas 1997]; 0.32 s-1 for D-FPRANSNH-c-C6H11 (pH 7.4, 25°C, tc-tPA) [Butenas 1997]; 0.33 s-1 for D-FPRANSNH-n-C4H9 (pH 7.4, 25°C, tc-tPA) [Butenas 1997]; 0.34 s-1 for Boc-D-VGRANSNH-C4H9 (pH 7.4, 25°C) [Butenas 1997]; 0.37 s-1 for (p-F)-FPRANSNH-C2H5 (pH 7.4, 25°C, tc-tPA) [Butenas 1997]; 0.44 s-1 for Boc-(p-F)-FPRANSNH-C2H5 (pH 7.4, 25°C, tc-tPA) [Butenas 1997]; 0.45 s-1 for D-FPR-ANSNH-C6H5CH2 (pH 7.4, 25°C, sc-tPA) [Butenas 1997]; 0.47 s-1 for D-FPR-ANSNH-n-C4H9 (pH 7.4, 25°C, tc-tPA) [Butenas 1997]; 0.49 s-1 for Boc-D-FVRANSNH-C2H5 (pH 7.4, 25°C) [Butenas 1997]; 0.51 s-1 for D-FPR-ANSNHC6H11 (pH 7.4, 25°C, tc-tPA) [Butenas 1997]; 0.53 s-1 for Boc-D-LSRANSNH-C3H7 (pH 7.4, 25°C) [Butenas 1997]; 0.54 s-1 for Boc-D-LPRANSNH-C3H7 (pH 7.4, 25°C) [Butenas 1997]; 0.54 s-1 for D-FPRANSNH-C6H5CH2 (pH 7.4, 25°C, tc-tPA) [Butenas 1997]; 0.66 s-1 for D-FPRANSNH-C2H4OCH3 (pH 7.4, 25°C, tc-tPA) [Butenas 1997]; 0.69 s-1 for D-FPRANSNH-i-C3H7 (pH 7.4, 25°C, ratio tc/sc) [Butenas 1997]
kcat in Homo sapiens: 0.7-1 s-1 for D-VPRANSNH-C4H9 (pH 7.4, 25°C) [Butenas 1997]; 0.71 s-1 for D-VPRANSNH-C4H9 (pH 7.4, 25°C) [Butenas 1997]; 0.94 s-1 for D-FPRANSN-H-t-C4H9 (pH 7.4, 25°C, tc-tPA) [Butenas 1997]; 1.03 s-1 for Boc-(p-F)-FPRANSNH-C2H5 (pH 7.4, 25°C) [Butenas 1997]; 1.1 s-1 for D-FPRANSNH-n-C6H13 (pH 7.4, 25°C, sc-tPA) [Butenas 1997]; 1.2 s-1 for D-FPRANSNH-C6H5CH2 (pH 7.4, 25°C, ratio tc/sc) [Butenas 1997]; 1.4 s-1 for D-FPRANSNH-n-C4H9 (pH 7.4, 25°C, ratio tc/sc) [Butenas 1997]; 1.47 s-1 for (p-F)-FPRANSNH-C2H5 (pH 7.4, 25°C) [Butenas 1997]; 1.6 s-1 for D-FPRANSN-C2H5-C2H5 (pH 7.4, 25°C, ratio tc/sc) [Butenas 1997]; 1.7 s-1 for D-FPRANSN-(CH2)6 (pH 7.4, 25°C, ratio tc/sc) [Butenas 1997]; 1.8 s-1 for D-FPRANSNH-CH2COOCH3 (pH 7.4, 25°C, ratio tc/sc) [Butenas 1997]; 2.1 s-1 for D-FPRANSNH-c-C6H11 (pH 7.4, 25°C, ratio tc/sc) [Butenas 1997]; 2.3 s-1 for D-FVRANSNH-C2H5 (pH 7.4, 25°C, ratio tc/sc) [Butenas 1997]; 2.4 s-1 for D-FPRANSNH-C2H4OCH3 (pH 7.4, 25°C, ratio tc/sc) [Butenas 1997]; 2.7 s-1 for D-VPRANSNH-C4H9 (pH 7.4, 25°C, ratio tc/sc) [Butenas 1997]; 2.8 s-1 for D-LPRANSNH-C3H7 (pH 7.4, 25°C, ratio tc/sc) [Butenas 1997]; 3.3 s-1 for Boc-D-LGRANSNH-C6H11 (pH 7.4, 25°C, ratio tc/sc) [Butenas 1997]; 3.3 s-1 for D-FPR-ANSNH-n-C6H13 (pH 7.4, 25°C, ratio tc/sc) [Butenas 1997]; 3.6 s-1 for D-FPR-ANSNH-n-C6H13 (pH 7.4, 25°C, tc-tPA) [Butenas 1997]; 3.7 s-1 for (p-F)-FPRANSNH-C2H5 (pH 7.4, 25°C, ratio tc/sc) [Butenas 1997]; 3.8 s-1 for Boc-D-VPRANSNH-C4H9 (pH 7.4, 25°C, ratio tc/sc) [Butenas 1997]; 3.8 s-1 for D-FPR-ANSNH-t-C4H9 (pH 7.4, 25°C, ratio tc/sc) [Butenas 1997]; 4 s-1 for Boc-(p-F)-FPRANSNH-C2H5 (pH 7.4, 25°C, ratio tc/sc) [Butenas 1997]; 4 s-1 for D-LGR-ANSNH-C6H11 (pH 7.4, 25°C, ratio tc/sc) [Butenas 1997]; 4.4 s-1 for Boc-D-LSRANSNH-C3H7 (pH 7.4, 25°C, ratio tc/sc) [Butenas 1997]; 4.7 s-1 for Boc-D-FLRANSNH-C3H7 (pH 7.4, 25°C, ratio tc/sc) [Butenas 1997]; 5 s-1 for Boc-D-VGRANSNH-C4H9 (pH 7.4, 25°C, ratio tc/sc) [Butenas 1997]; 5.3 s-1 for Boc-D-LPRANSNH-C3H7 (pH 7.4, 25°C, ratio tc/sc) [Butenas 1997]; 5.3 s-1 for D-LSRANSNH-C3H7 (pH 7.4, 25°C, ratio tc/sc) [Butenas 1997]; 6.08 s-1 for Boc-(p-F)-FPRANSNH-C2H5 (pH 7.4, 25°C) [Butenas 1997]; 6.08 s-1 for (p-F)-FPRANSNH-C2H5 (pH 7.4, 25°C) [Butenas 1997]; 6.08 s-1 for Boc-D-LSRANSNH-C3H7 (pH 7.4, 25°C) [Butenas 1997]; 6.08 s-1 for Boc-D-LPRANSNH-C3H7 (pH 7.4, 25°C) [Butenas 1997]; 6.08 s-1 for D-FPRANSNH-i-C3H7 (pH 7.4, 25°C, ratio tc/sc) [Butenas 1997]; 6.08 s-1 for D-FPRANSNH-C6H5CH2 (pH 7.4, 25°C, tc-tPA) [Butenas 1997]
kcat in Homo sapiens: 6.08 s-1 for D-FPRANSNH-C2H4OCH3 (pH 7.4, 25°C, tc-tPA) [Butenas 1997]; 6.08 s-1 for D-FPRANSN-H-t-C4H9 (pH 7.4, 25°C, tc-tPA) [Butenas 1997]; 6.08 s-1 for D-FPR-ANSNHC6H11 (pH 7.4, 25°C, tc-tPA) [Butenas 1997]; 7.9 s-1 for Boc-D-FVR-ANSNH-C2H5 (pH 7.4, 25°C, ratio tc/sc) [Butenas 1997]; 9 s-1 for D-VGRANSNH-C4H9 (pH 7.4, 25°C, ratio tc/sc) [Butenas 1997]; 32 s-1 for D-FPRANSNH-C6H11 (pH 7.4, 25°C, ratio tc/sc) [Butenas 1997]; 89 s-1 for D-LSRANSNHC3H7 (pH 7.4, 25°C) [Butenas 1997]; 0.0005 s-1 for Lys-plasminogen (pH 7.2, 37°C, mutant P422E/R275E, single-chain form, absence of soluble fibrin) [Ke 1997]; 0.0008 s-1 for Lys-plasminogen (pH 7.2, 37°C, mutant P422G/R275E, single-chain form, absence of soluble fibrin) [Ke 1997]; 0.001 s-1 for Lys-plasminogen (pH 7.2, 37°C, mutant S421G/R275E, single-chain form, absence of soluble fibrin) [Ke 1997]; 0.0015 s-1 for Lys-plasminogen (pH 7.2, 37°C, mutant P422E, two-chain form, absence of soluble fibrin) [Ke 1997]; 0.002 s-1 for Lys-plasminogen (pH 7.2, 37°C, mutant L420E/R275E and S421E/R275E, single-chain form, absence of soluble fibrin) [Ke 1997]; 0.0028 s-1 for Lys-plasminogen (pH 7.2, 37°C, mutant P422G, two-chain form, absence of soluble fibrin) [Ke 1997]; 0.003 s-1 for Lys-plasminogen (pH 7.2, 37°C, mutant F423E/R275E, single-chain form, absence of soluble fibrin) [Ke 1997]; 0.004 s-1 for Lys-plasminogen (pH 7.2, 37°C, mutant F423A/R275E, single-chain form, absence of soluble fibrin) [Ke 1997]; 0.005 s-1 for Lys-plasminogen (pH 7.2, 37°C, mutant L420E, two-chain form, absence of soluble fibrin) [Ke 1997]; 0.007 s-1 for Lys-plasminogen (pH 7.2, 37°C, mutant P422A/R275E, single-chain form, absence of soluble fibrin) [Ke 1997]; 0.008 s-1 for Lys-plasminogen (pH 7.2, 37°C, mutant L420A/R275E, single-chain form, absence of soluble fibrin) [Ke 1997]; 0.014 s-1 for Lys-plasminogen (pH 7.2, 37°C, mutant L420A, two-chain form, absence of soluble fibrin) [Ke 1997]; 0.016 s-1 for Lys-plasminogen (pH 7.2, 37°C, mutant S421E, two-chain form, absence of soluble fibrin) [Ke 1997]; 0.017 s-1 for Lys-plasminogen (pH 7.2, 37°C, mutant F423E, two-chain form, absence of soluble fibrin) [Ke 1997]; 0.018 s-1 for Lys-plasminogen (pH 7.2, 37°C, mutant S421G, two-chain form, absence of soluble fibrin) [Ke 1997]; 0.02 s-1 for Lys-plasminogen (pH 7.2, 37°C, mutant F423A, two-chain form, absence of soluble fibrin) [Ke 1997]; 0.024 s-1 for Lys-plasminogen (pH 7.2, 37°C, mutant R275E, single-chain form, absence of soluble fibrin) [Ke 1997]
kcat in Homo sapiens: 0.028 s-1 for Lys-plasminogen (pH 7.2, 37°C, mutant P422A, two-chain form, absence of soluble fibrin) [Ke 1997]; 0.068 s-1 for Lys-plasminogen (pH 7.2, 37°C, wild-type, two-chain form, absence of soluble fibrin) [Ke 1997]; 0.1 s-1 for Lys-plasminogen (pH 7.2, 37°C, wild-type, two-chain form, presence of soluble fibrin) [Ke 1997]; 0.11 s-1 for Lys-plasminogen (pH 7.2, 37°C, mutant S421G and P422A, two-chain form, presence of soluble fibrin) [Ke 1997]; 0.12 s-1 for Lys-plasminogen (pH 7.2, 37°C, two-chain form of mutant F423A, presence of soluble fibrin) [Ke 1997]; 0.13 s-1 for Lys-plasminogen (pH 7.2, 37°C, mutant R275E, single-chain form, presence of soluble fibrin) [Ke 1997]; 0.15 s-1 for Lys-plasminogen (pH 7.2, 37°C, two-chain form of mutant S421E, P422E and P422G, single chain form of mutant L420E/R275E, P422A/R275E and F423E/R275E, presence of soluble fibrin) [Ke 1997]; 0.17 s-1 for Lys-plasminogen (pH 7.2, 37°C, two-chain form of mutant L420E and L420A, single chain form of mutant P422E/R275E, presence of soluble fibrin) [Ke 1997]; 0.18 s-1 for Lys-plasminogen (pH 7.2, 37°C, two-chain form of mutant F423E, single-chain form of mutant L420A/R275E, presence of soluble fibrin) [Ke 1997]; 0.19 s-1 for Lys-plasminogen (pH 7.2, 37°C, mutant S421G/R275E, single-chain form, presence of soluble fibrin) [Ke 1997]; 0.2 s-1 for Lys-plasminogen (pH 7.2, 37°C, mutant F423A/R275E, single-chain form, presence of soluble fibrin) [Ke 1997]; 0.21 s-1 for Lys-plasminogen (pH 7.2, 37°C, mutant P422G/R275E and S421E/R275E, single-chain form, presence of soluble fibrin) [Ke 1997]; 2-8 s-1 for spectrozyme tPA (pH 7.2, 37°C, mutant F423E/R275E, single chain form) [Ke 1997]; 3-6 s-1 for spectrozyme tPA (pH 7.2, 37°C, mutant S421G, two-chain form) [Ke 1997]; 14 s-1 for spectrozyme tPA (pH 7.2, 37°C, mutant P422G/R275E, single chain form) [Ke 1997]; 23 s-1 for spectrozyme tPA (pH 7.2, 37°C, mutant S421G/R275E, single chain form) [Ke 1997]; 26 s-1 for spectrozyme tPA (pH 7.2, 37°C, mutant S421E/R275E, single chain form) [Ke 1997]; 27 s-1 for spectrozyme tPA (pH 7.2, 37°C, mutant F423A/R275E, single chain form) [Ke 1997]; 29 s-1 for spectrozyme tPA (pH 7.2, 37°C, mutant L420E/R275E, single chain form) [Ke 1997]; 31 s-1 for spectrozyme tPA (pH 7.2, 37°C, mutant P422E/R275E, single chain form) [Ke 1997]; 32 s-1 for spectrozyme tPA (pH 7.2, 37°C, mutant P422A/R275E, single chain form) [Ke 1997]; 33 s-1 for spectrozyme tPA (pH 7.2, 37°C, mutant R275E, single chain form) [Ke 1997]
kcat in Homo sapiens: 42 s-1 for spectrozyme tPA (pH 7.2, 37°C, mutant L420A/R275E, single chain form) [Ke 1997]; 45 s-1 for spectrozyme tPA (pH 7.2, 37°C, mutant L420A, L420E, two-chain form) [Ke 1997]; 46 s-1 for spectrozyme tPA (pH 7.2, 37°C, mutant S421E, two-chain form) [Ke 1997]; 47 s-1 for spectrozyme tPA (pH 7.2, 37°C, wild-type t-PA, mutant P422A, two-chain form) [Ke 1997]; 49 s-1 for spectrozyme tPA (pH 7.2, 37°C, mutant L420A/R275E, two-chain form) [Ke 1997]; 57 s-1 for spectrozyme tPA (pH 7.2, 37°C, mutant F423E, two-chain form) [Ke 1997]; 60 s-1 for spectrozyme tPA (pH 7.2, 37°C, mutant P422E, F423A, two-chain form) [Ke 1997]; 0.0041 s-1 for [SNase]-PFGRSA (pH 7.4, 37°C) [Coombs 1998]; 0.006 s-1 for [SNase]-PQRGRSAG (pH 7.4, 37°C) [Coombs 1998]; 0.0075 s-1 for [SNase]-PGPFGRSAG (pH 7.4, 37°C) [Coombs 1998]; 0.01 s-1 for [SNase]-PGPFGRSAGG (pH 7.4, 37°C) [Coombs 1998]; 0.011 s-1 for [SNase]-PPFGRSAG (pH 7.4, 37°C) [Coombs 1998]; 0.012 s-1 for [SNase]-PHYGRSGG (pH 7.4, 37°C) [Coombs 1998]; 0.018 s-1 for [SNase]-PFGRSAG (pH 7.4, 37°C) [Coombs 1998]; 0.06 s-1 for plasminogen (pH 7.4, 37°C) [Sinniger 1999]; 0.026 s-1 for D-Ile-Pro-Arg-p-nitroanilide (value for tctPA, in the presence of stimulater Fibrin C (with cleaved C-terminal lysines)) [Thelwell 2007]; 0.027 s-1 for D-Ile-Pro-Arg-p-nitroanilide (value for tctPA, in the presence of stimulater Fibrin normal) [Thelwell 2007]; 0.028 s-1 for D-Ile-Pro-Arg-p-nitroanilide (value for tctPA, in the presence of stimulater Fibrin P (treated with plasmin-Sepharose)) [Thelwell 2007]; 0.0341 s-1 for D-Ile-Pro-Arg-p-nitroanilide (value for sctPA, in the presence of stimulater Fibrin C (with cleaved C-terminal lysines)) [Thelwell 2007]; 0.086 s-1 for D-Ile-Pro-Arg-p-nitroanilide (value for sctPA, in the presence of stimulater Fibrin P (treated with plasmin-Sepharose)) [Thelwell 2007]; 0.087 s-1 for D-Ile-Pro-Arg-p-nitroanilide (value for sctPA, in the presence of stimulater Fibrin normal) [Thelwell 2007]; 7.3 s-1 for D-Ile-Pro-Arg-p-nitroanilide (value for sctPA) [Thelwell 2007]; 10.7 s-1 for D-Ile-Pro-Arg-p-nitroanilide (value for tctPA) [Thelwell 2007]; 0.1149 s-1 for plasminogen (in the presence of bovine serum albumin) [Bu 2009]; 0.231 s-1 for plasminogen (in the presence of beta2-glycoprotein I) [Bu 2009]; 0.4718 s-1 for plasminogen (in the presence of beta2-glycoprotein I domain V) [Bu 2009]
Specific activity in Homo sapiens: 0.297 µmol/min/mg [Bos 1992]; specific activity of 240000 I.U./mg protein [Hua 1997]; a study in sporadic Alzheimer's disease and age-matched control brain tissues reveals that the tPA proteolytic activity is negatively correlated to amyloid-beta peptide levels [Cacquevel 2007]; the plasminogen activator inhibitor-1 antigen and its activity and their ratios to tissue-type plasminogen activator are all paradoxically lower with advancing age in patients with type 2 diabetes mellitus, t-PA is significantly and directly associated with increasing age [McBane 2010]; 7.4 µmol/min/mg (purified recombinant truncated enzyme, pH 8.3, 37°C) [Nazari 2011]

References:
[Gerard 1989] Gerard, R.D.; Meidell, R.S. Regulation of tissue plasminogen activator expression (1989), Annu. Rev. Physiol., 51, 245-262.
[Madison 1995] Madison, E.L.; Coombs, G.S.; Corey, D.R. Substrate specificity of tissue type plasminogen activator. Characterization of the fibrin independent specificity of t-PA for plasminogen (1995), J. Biol. Chem., 270, 7558-7562.
[Bos 1992] Bos, R.; Berger, L.; Nieuenhuizen, W. One-step purification of tissue-type plasminogen activator using affinity chromatography with a special monoclonal antibody under mild conditions (1992), Biochim. Biophys. Acta, 1117, 188-192.
[Itagaki 1991] Itagaki, Y.; Yasuda, H.; Morinaga, T.; Mitsuda, S.; Higashio, K. Purification and characterization of tissue plasminogen activator secreted by human embryonic lung diploid fibroblasts, IMR-90 cells [published erratum appears in Agric Biol Chem 1991 Jun;55(6):A10] (1991), Agric. Biol. Chem., 55, 1225-1232.
[Hua 1997] Hua, Z.C. Renaturation and purification of recombinant tissue-type plasminogen activator expressed in E. coli (1997), Biochem. Mol. Biol. Int., 41, 815-820.
[Butenas 1997] Butenas, S.; Kalafatis, M.; Mann, K.G. Analysis of tissue plasminogen activator specificity using peptidyl fluorogenic substrates (1997), Biochemistry, 36, 2123-2131.
[Johnsen 1998] Johnsen, L.B.; Ravn, P.; Berglund, L.; Petersen, T.E.; Rasmussen, L.K.; Heegaard, C.W.; Rasmussen, J.T.; Benfeldt, C.; Fedosov, S.N. A refined kinetic analysis of plasminogen activation by recombinant bovine tissue-type plasminogen activator indicates two interconvertible activator forms (1998), Biochemistry, 37, 12631-12639.
[Ke 1997] Ke, S.H.; Tachias, K.; Lamba, D.; Bode, W.; Madison, E.L. Identification of a hydrophobic exosite on tissue type plasminogen activator that modulates specificity for plasminogen (1997), J. Biol. Chem., 272, 1811-1816.
[Renatus 1997] Renatus, M.; Bode, W.; Huber, R.; Sturzebecher, J.; Prasa, D.; Fischer, S.; Kohnert, U.; Stubbs, M.T. Structural mapping of the active site specificity determinants of human tissue-type plasminogen activator. Implications for the design of low molecular weight substrates and inhibitors (1997), J. Biol. Chem., 272, 21713-21719.
[Coombs 1998] Coombs, G.S.; Bergstrom, R.C.; Madison, E.L.; Corey, D.R. Directing sequence-specific proteolysis to new targets. The influence of loop size and target sequence on selective proteolysis by tissue-type plasminogen activator and urokinase-type plasminogen activator (1998), J. Biol. Chem., 273, 4323-4328.
[Sinniger 1999] Sinniger, V.; Merton, R.E.; Fabregas, P.; Felez, J.; Longstaff, C. Regulation of tissue plasminogen activator activity by cells. Domains responsible for binding and mechanism of stimulation (1999), J. Biol. Chem., 274, 12414-12422.
[Thelwell 2007] Thelwell, C.; Longstaff, C. The regulation by fibrinogen and fibrin of tissue plasminogen activator kinetics and inhibition by plasminogen activator inhibitor 1 (2007), J. Thromb. Haemost., 5, 804-811.
[Cacquevel 2007] Cacquevel, M.; Launay, S.; Castel, H.; Benchenane, K.; Cheenne, S.; Buee, L.; Moons, L.; Delacourte, A.; Carmeliet, P.; Vivien, D. Ageing and amyloid-beta peptide deposition contribute to an impaired brain tissue plasminogen activator activity by different mechanisms (2007), Neurobiol. Dis., 27, 164-173.
[Bu 2009] Bu, C.; Gao, L.; Xie, W.; Zhang, J.; He, Y.; Cai, G.; McCrae, K.R. beta2-glycoprotein i is a cofactor for tissue plasminogen activator-mediated plasminogen activation (2009), Arthritis Rheum., 60, 559-568.
[McBane 2010] McBane, R.D.; Hardison, R.M.; Sobel, B.E.; Sobel, B.E. Comparison of plasminogen activator inhibitor-1, tissue type plasminogen activator antigen, fibrinogen, and D-dimer levels in various age decades in patients with type 2 diabetes mellitus and stable coronary artery disease (from the BARI 2D trial) (2010), Am. J. Cardiol., 105, 17-24.
[Nazari 2011] Nazari, R.; Davoudi, N. Cloning and expression of truncated form of tissue plasminogen activator in Leishmania tarentolae (2011), Biotechnol. Lett., 33, 503-508.
[Venkatraj 2012] Venkatraj, M.; Messagie, J.; Joossens, J.; Lambeir, A.M.; Haemers, A.; Van der Veken, P.; Augustyns, K. Synthesis and evaluation of non-basic inhibitors of urokinase-type plasminogen activator (uPA) (2012), Bioorg. Med. Chem., 20, 1557-1568.
[Nabiabad 2018] Nabiabad, H.S.; Piri, K.; Amini, M. Expression of active chimeric-tissue plasminogen activator in tobacco hairy roots, identification of a DNA aptamer and purification by aptamer functionalized-MWCNTs chromatography (2018), Protein Expr. Purif., 152, 137-145 .